Glycerophospholipid metabolism in Shewanella sp. (strain W3-18-1)

Class: Membrane lipid metabolism

Member: Glycerol-3-phosphate dehydrogenase [NAD(P)+], gene gpsA (Sputw3181_4035), UniProt A1RQ92, EC 1.1.1.94
  dihydroxyacetone phosphate + NADH + H(+) => sn-glycerol 3-phosphate + NAD(+) [RHEA:11092]
  dihydroxyacetone phosphate + NADPH + H(+) => sn-glycerol 3-phosphate + NADP(+) [RHEA:11096]
  Location: Cytoplasm
  Function: Catalyzes the reduction of the glycolytic intermediate dihydroxyacetone phosphate (DHAP) to sn-glycerol 3-phosphate (G3P), the key precursor for phospholipid synthesis.
  Evidence for the pathway: by sequence model
